RIPOR2 (family with sequence similarity 65, member B)
Signalling relations curated in SPIKE. Organism: Homo sapiens.

- Interacts with: YWHAZ (Y2H) [PMID 20936779]; YWHAG (Y2H) [PMID 20936779]